Curated chemical-gene interactions, Comparative Toxicogenomics Database
Organism: Mus musculus

The compound results in increased activity of protein:
- Cyp1a1, Cyp1a2, CYP2B1, Por (PMID 12744663)

Interactions in context:
- 3-amino-1-methyl-5H-pyrido(4,3-b)indole promotes the reaction [the compound results in increased activity of POR protein] (PMID 12744663)

Effects on cell and tissue processes:
- the compound affects cellular metabolic process, in L Cells (PMID 26178874)
- the compound affects the reaction [1,4-dihydroxyanthraquinone affects cellular metabolic process], in L Cells (PMID 26178874)

Compound: purpurin anthraquinone (MeSH C511975)
